RNF146 (ring finger protein 146)
Signalling relations curated in SPIKE. Organism: Homo sapiens.

Interacts with: PFN2 (IP) [PMID 16169070]